MNXR150571: solavetivol monooxygenase

Reaction: solavetivol (MNXM1371478) + a reduced flavin (MNXM728238) + O2 (MNXM735438) = an oxidized flavin (MNXM729100) + solavetivone (MNXM733475) + 2 H2O (WATER)
Not balanced or not checked.
Compounds:
- solavetivol (MNXM1371478; metacycM:CPD-12884), C15H24O, charge 0, SMILES C=C(C)[C@@H]1CC[C@@]2(C1)C(C)=CC(O)C[C@H]2C
- a reduced flavin (MNXM728238; chebi:62787), C12H11N4O2*, charge 0, SMILES [*]N1C2=CC(C)=C(C)C=C2NC2=C1NC(=O)NC2=O
- O2 (MNXM735438; chebi:15379), O2, charge 0, SMILES O=O
- an oxidized flavin (MNXM729100; chebi:60531), C12H8N4O2*, charge -1, SMILES [*]N1C2=CC(C)=C(C)C=C2N=C2C(=O)[N-]C(=O)N=C21
- solavetivone (MNXM733475; chebi:9192), C15H22O, charge 0, SMILES C=C(C)[C@@H]1CC[C@@]2(C1)C(C)=CC(=O)C[C@H]2C
- H2O (WATER; mnx:WATER), H2O, charge 0, SMILES [H]O[H]

The same reaction in each source database:
- MetaCyc RXN-11907 (solavetivol monooxygenase; (-)-vetispiradiene,NADPH:oxygen 2alpha-oxidoreductase; HPO; Hyoscymus muticus premnaspirodiene oxygenase): solavetivol + a reduced [NADPH-hemoprotein reductase] + dioxygen => solavetivone + an oxidized [NADPH-hemoprotein reductase] + 2 H2O
